Protein: Jph2 (junctophilin 2)
Species: Mus musculus
Database: PhosphoSitePlus regulatory sites
Protein type: Contractile; Endoplasmic reticulum; Membrane protein, integral
UniProt: Q9ET78

Modified sites with a known effect (1):
- S165 phosphorylation: PLRTSLSsLRSEHSN | function: molecular association, regulation | protein binding: TRPC3 (induced) | note: S165F mutant showes hypertrophy and increased resting cytoplasmic Ca2+ levels. | PMID 20095964
